Reaction: cis-4-hydroxy-D-proline betaine (MNXM145148) = trans-4-hydroxy-L-proline betaine (MNXM30262)
Mass and charge balanced.

The same reaction in each source database:
- KEGG: (-)-Betonicine <=> Turicine
- MetaCyc: trans-4-hydroxy-L-proline betaine <=> cis-4-hydroxy-D-proline betaine
- Rhea: trans-4-hydroxy-L-proline betaine = cis-4-hydroxy-D-proline betaine
- ModelSEED: Betonicine = cis-4-hydroxy-D-proline betaine

Names: 4-hydroxyproline-betaine 2-epimerase; 4-hydroxyproline betaine 2-epimerase
EC numbers: 5.1.1.22 (4-hydroxyproline betaine 2-epimerase)
Source identifiers: KEGG R11630, MetaCyc RXN-15948, Rhea 47544, ModelSEED rxn40575
MetaNetX MNXR119731
